Reaction catalysed:
- di-trans,octa-cis-undecaprenyl phosphate + UDP-alpha-D-glucose = alpha-D-glucosyl di-trans,octa-cis-undecaprenyl diphosphate + UMP
Rhea reactions: di-trans,octa-cis-undecaprenyl phosphate + UDP-alpha-D-glucose = alpha-D-glucosyl di-trans,octa-cis-undecaprenyl diphosphate + UMP (RHEA:28126)
Pathways recorded on its proteins:
- Capsule biogenesis; capsule polysaccharide biosynthesis (1)
- Glycan biosynthesis; xanthan biosynthesis (1)
- Exopolysaccharide biosynthesis; colanic acid biosynthesis (1)

Swiss-Prot proteins (5 in 5 organisms):
- Caulobacter vibrioides (strain ATCC 19089 / CIP 103742 / CB 15) (Caulobacter crescentus): pssY (Q9ABR0)
- Escherichia coli (strain K12): wcaJ (P71241)
- Klebsiella pneumoniae: Q48460
- Komagataeibacter xylinus (Gluconacetobacter xylinus): aceA (Q44576)
- Xanthomonas campestris pv. campestris: gumD (Q56770)

This is EC 2.7.8.31, undecaprenyl-phosphate glucose phosphotransferase.
Other names: undecaprenylphosphate glucosylphosphate transferase
Class: Transferases (EC 2.-.-.-) > Transferring phosphorus-containing groups (EC 2.7.-.-) > Transferases for other substituted phosphate groups (EC 2.7.8.-)
Comments:
- The enzyme is involved in biosynthesis of xanthan.
